palmitate biosynthesis (BRENDA pathway; reactions matched in BKMS-react)

1. a dodecanoyl-[acyl-carrier protein] + H2O = an [acyl-carrier protein] + dodecanoate
   enzyme: oleoyl-[acyl-carrier-protein] hydrolase (EC 3.1.2.14) [Homo sapiens FASN, OLAH; Mus musculus Fasn, Olah; Saccharomyces cerevisiae S288C FAS1; Escherichia coli K-12 tesA; Arabidopsis thaliana FATA, FATA2]; dodecanoyl-[acyl-carrier-protein] hydrolase (EC 3.1.2.21)
   note: natural substrates
   ids: KEGG R04014; MetaCyc 3.1.2.21-RXN; SABIO-RK 3749; BRENDA BR2506,BS12699
2. a (3R)-3-hydroxyacyl-[acyl-carrier protein] + NADP+ = a 3-oxoacyl-[acyl-carrier protein] + NADPH + H+
   enzyme:  (EC 1.1.1); 3-oxoacyl-[acyl-carrier-protein] reductase (EC 1.1.1.100) [Homo sapiens CBR4, FASN; Mus musculus Cbr4, Fasn; Saccharomyces cerevisiae S288C OAR1, FAS2; Escherichia coli K-12 fabG; Arabidopsis thaliana At1g24360; Bacillus subtilis subsp. subtilis str. 168 fabG]
   note: general reaction (see R04533, R04534, R04536, R04543, R04566, R04953, R04964 and R07763); natural substrates, generic, protein
   ids: KEGG R02767; MetaCyc 3-OXOACYL-ACP-REDUCT-RXN; BRENDA BR29166
3. (3R)-3-hydroxyoctanoyl-[acyl-carrier protein] = (2E)-2-octenoyl-[acyl-carrier protein] + H2O
   enzyme:  (EC 4.2.1); 3-hydroxyacyl-[acyl-carrier-protein] dehydratase (EC 4.2.1.59) [Homo sapiens FASN, HTD2; Mus musculus Fasn; Saccharomyces cerevisiae S288C FAS1; Escherichia coli K-12 fabA, fabZ; Arabidopsis thaliana MTHD; Bacillus subtilis subsp. subtilis str. 168 fabZ];  (EC 2.3.1); fatty-acid synthase system (EC 2.3.1.85) [Homo sapiens FASN; Mus musculus Fasn]; fatty-acyl-CoA synthase system (EC 2.3.1.86) [Saccharomyces cerevisiae S288C FAS1, FAS2]
   note: natural substrates
   ids: KEGG R04537; MetaCyc 4.2.1.59-RXN; BRENDA BR437
4. acetoacetyl-[acyl-carrier protein] + NADPH = D-beta-hydroxybutyryl-[acyl-carrier protein] + NADP+
   enzyme:  (EC 1.1.1); 3-oxoacyl-[acyl-carrier-protein] reductase (EC 1.1.1.100) [Homo sapiens CBR4, FASN; Mus musculus Cbr4, Fasn; Saccharomyces cerevisiae S288C OAR1, FAS2; Escherichia coli K-12 fabG; Arabidopsis thaliana At1g24360; Bacillus subtilis subsp. subtilis str. 168 fabG];  (EC 2.3.1); fatty-acid synthase system (EC 2.3.1.85) [Homo sapiens FASN; Mus musculus Fasn]; fatty-acyl-CoA synthase system (EC 2.3.1.86) [Saccharomyces cerevisiae S288C FAS1, FAS2]
   note: natural substrates
   ids: KEGG R04533; MetaCyc RXN-9514; BRENDA BS186945
5. (3R)-3-hydroxydecanoyl-[acyl-carrier protein] = 2-decenoyl-[acyl-carrier protein] + H2O
   enzyme:  (EC 2.3.1); fatty-acid synthase system (EC 2.3.1.85) [Homo sapiens FASN; Mus musculus Fasn]; fatty-acyl-CoA synthase system (EC 2.3.1.86) [Saccharomyces cerevisiae S288C FAS1, FAS2];  (EC 4.2.1); 3-hydroxyacyl-[acyl-carrier-protein] dehydratase (EC 4.2.1.59) [Homo sapiens FASN, HTD2; Mus musculus Fasn; Saccharomyces cerevisiae S288C FAS1; Escherichia coli K-12 fabA, fabZ; Arabidopsis thaliana MTHD; Bacillus subtilis subsp. subtilis str. 168 fabZ]
   note: This enzyme is different from EC 4.2.1.60, since the later is specific for C10 chain length, and is used in the synthesis of unsaturated fatty acids, while this enzyme accepts a broad substrate range and is used in the synthesis of saturated fatty acids.; natural substrates
   ids: KEGG R04535; MetaCyc RXN-9655; BRENDA BS2050
6. trans-2-decenoyl-[acyl-carrier protein] + NADH = decanoyl-[acyl-carrier protein] + NAD+
   enzyme: enoyl-[acyl-carrier-protein] reductase (NADH) (EC 1.3.1.9) [Saccharomyces cerevisiae S288C FAS1; Escherichia coli K-12 fabI; Arabidopsis thaliana MOD1; Bacillus subtilis subsp. subtilis str. 168 fabI];  (EC 2.3.1)
   note: natural substrates
   ids: KEGG R04961; MetaCyc RXN-9660; BRENDA BS258648
7. 2-octenoyl-[acyl-carrier protein] + NADH = octanoyl-[acyl-carrier protein] + NAD+
   enzyme:  (EC 2.3.1); enoyl-[acyl-carrier-protein] reductase (NADH) (EC 1.3.1.9) [Saccharomyces cerevisiae S288C FAS1; Escherichia coli K-12 fabI; Arabidopsis thaliana MOD1; Bacillus subtilis subsp. subtilis str. 168 fabI]
   note: natural substrates
   ids: KEGG R04958; MetaCyc RXN-9659; BRENDA BS258652
8. butyryl-[acyl-carrier protein] + malonyl-[acyl-carrier protein] = beta-ketohexanoyl-[acyl-carrier protein] + CO2 + [acyl-carrier protein]
   enzyme:  (EC 2.3.1); beta-ketoacyl-[acyl-carrier-protein] synthase II (EC 2.3.1.179) [Escherichia coli K-12 fabF; Bacillus subtilis subsp. subtilis str. 168 fabF]; beta-ketoacyl-[acyl-carrier-protein] synthase I (EC 2.3.1.41) [Homo sapiens FASN, OXSM; Mus musculus Fasn, Oxsm; Saccharomyces cerevisiae S288C CEM1, FAS2; Escherichia coli K-12 fabB; Arabidopsis thaliana KAS1, KAS2, KAS]; fatty-acid synthase system (EC 2.3.1.85) [Homo sapiens FASN; Mus musculus Fasn]; fatty-acyl-CoA synthase system (EC 2.3.1.86) [Saccharomyces cerevisiae S288C FAS1, FAS2]
   note: natural substrates
   ids: KEGG R04952; MetaCyc RXN-9516; SABIO-RK 4590; BRENDA BS320867
9. hexanoyl-[acyl-carrier protein] + malonyl-[acyl-carrier protein] = 3-oxooctanoyl-[acyl-carrier protein] + CO2 + [acyl-carrier protein]
   enzyme:  (EC 2.3.1); beta-ketoacyl-[acyl-carrier-protein] synthase II (EC 2.3.1.179) [Escherichia coli K-12 fabF; Bacillus subtilis subsp. subtilis str. 168 fabF]; beta-ketoacyl-[acyl-carrier-protein] synthase I (EC 2.3.1.41) [Homo sapiens FASN, OXSM; Mus musculus Fasn, Oxsm; Saccharomyces cerevisiae S288C CEM1, FAS2; Escherichia coli K-12 fabB; Arabidopsis thaliana KAS1, KAS2, KAS]; fatty-acid synthase system (EC 2.3.1.85) [Homo sapiens FASN; Mus musculus Fasn]; fatty-acyl-CoA synthase system (EC 2.3.1.86) [Saccharomyces cerevisiae S288C FAS1, FAS2]
   note: natural substrates
   ids: KEGG R04957; MetaCyc RXN-9523; SABIO-RK 4595; BRENDA BS320869
10. octanoyl-[acyl-carrier protein] + malonyl-[acyl-carrier protein] = 3-oxodecanoyl-[acyl-carrier protein] + CO2 + [acyl-carrier protein]
   enzyme:  (EC 2.3.1); beta-ketoacyl-[acyl-carrier-protein] synthase II (EC 2.3.1.179) [Escherichia coli K-12 fabF; Bacillus subtilis subsp. subtilis str. 168 fabF]; beta-ketoacyl-[acyl-carrier-protein] synthase I (EC 2.3.1.41) [Homo sapiens FASN, OXSM; Mus musculus Fasn, Oxsm; Saccharomyces cerevisiae S288C CEM1, FAS2; Escherichia coli K-12 fabB; Arabidopsis thaliana KAS1, KAS2, KAS]; fatty-acid synthase system (EC 2.3.1.85) [Homo sapiens FASN; Mus musculus Fasn]; fatty-acyl-CoA synthase system (EC 2.3.1.86) [Saccharomyces cerevisiae S288C FAS1, FAS2]
   note: natural substrates
   ids: KEGG R04960; MetaCyc RXN-9527; SABIO-RK 4598; BRENDA BS320870
11. dodecanoyl-[acyl-carrier protein] + malonyl-[acyl-carrier protein] = 3-oxotetradecanoyl-[acyl-carrier protein] + CO2 + [acyl-carrier protein]
   enzyme:  (EC 2.3.1); beta-ketoacyl-[acyl-carrier-protein] synthase II (EC 2.3.1.179) [Escherichia coli K-12 fabF; Bacillus subtilis subsp. subtilis str. 168 fabF]; beta-ketoacyl-[acyl-carrier-protein] synthase I (EC 2.3.1.41) [Homo sapiens FASN, OXSM; Mus musculus Fasn, Oxsm; Saccharomyces cerevisiae S288C CEM1, FAS2; Escherichia coli K-12 fabB; Arabidopsis thaliana KAS1, KAS2, KAS]; fatty-acid synthase system (EC 2.3.1.85) [Homo sapiens FASN; Mus musculus Fasn]; fatty-acyl-CoA synthase system (EC 2.3.1.86) [Saccharomyces cerevisiae S288C FAS1, FAS2]
   note: natural substrates
   ids: KEGG R04726; MetaCyc RXN-9535; SABIO-RK 4382; BRENDA BS320872
12. tetradecanoyl-[acyl-carrier protein] + malonyl-[acyl-carrier protein] = 3-oxohexadecanoyl-[acyl-carrier protein] + CO2 + [acyl-carrier protein]
   enzyme:  (EC 2.3.1); beta-ketoacyl-[acyl-carrier-protein] synthase II (EC 2.3.1.179) [Escherichia coli K-12 fabF; Bacillus subtilis subsp. subtilis str. 168 fabF]; beta-ketoacyl-[acyl-carrier-protein] synthase I (EC 2.3.1.41) [Homo sapiens FASN, OXSM; Mus musculus Fasn, Oxsm; Saccharomyces cerevisiae S288C CEM1, FAS2; Escherichia coli K-12 fabB; Arabidopsis thaliana KAS1, KAS2, KAS]; fatty-acid synthase system (EC 2.3.1.85) [Homo sapiens FASN; Mus musculus Fasn]; fatty-acyl-CoA synthase system (EC 2.3.1.86) [Saccharomyces cerevisiae S288C FAS1, FAS2]
   note: natural substrates
   ids: KEGG R04968; MetaCyc RXN-9539; SABIO-RK 4606; BRENDA BS320873
13. (3R)-3-hydroxydodecanoyl-[acyl-carrier protein] = 2-dodecenoyl-[acyl-carrier protein] + H2O
   enzyme: 3-hydroxyacyl-[acyl-carrier-protein] dehydratase (EC 4.2.1.59) [Homo sapiens FASN, HTD2; Mus musculus Fasn; Saccharomyces cerevisiae S288C FAS1; Escherichia coli K-12 fabA, fabZ; Arabidopsis thaliana MTHD; Bacillus subtilis subsp. subtilis str. 168 fabZ]
   note: natural substrates, protein
   ids: BRENDA BS2052
14. 2-dodecenoyl-[acyl-carrier protein] + NADH = dodecanoyl-[acyl-carrier protein] + NAD+
   enzyme: trans-2-enoyl-CoA reductase (NADPH) (EC 1.3.1.38) [Homo sapiens PECR; Mus musculus Pecr]; enoyl-[acyl-carrier-protein] reductase (NADPH, Re-specific) (EC 1.3.1.39) [Homo sapiens FASN; Mus musculus Fasn]; enoyl-[acyl-carrier-protein] reductase (NADH) (EC 1.3.1.9) [Saccharomyces cerevisiae S288C FAS1; Escherichia coli K-12 fabI; Arabidopsis thaliana MOD1; Bacillus subtilis subsp. subtilis str. 168 fabI];  (EC 2.3.1)
   note: natural substrates
   ids: KEGG R04724; MetaCyc RXN-9661; SABIO-RK 4380; BRENDA BS258654
Gene names in square brackets are Swiss-Prot proteins with that EC number.